Pathway figure: Putative gastrodin biosynthetic pathway in Gastrodia elata
Paper: Comparative transcriptome analysis of Gastrodia elata (Orchidaceae) in response to fungus symbiosis to identify gastrodin biosynthesis-related genes. Chi-Chu Tsai, et al. BMC Genomics. 2016;17:212. PMC4784368, F4
